Tubulin beta-4 chain (gene TUBB4, UniProt P04350, HMDBP08047, locus 19p13.3); also called Tubulin 5 beta

Organism: Homo sapiens
Location: Cytoplasmic
General function: Involved in structural molecule activity
Specific function: Tubulin is the major constituent of microtubules. It binds two moles of GTP, one at an exchangeable site on the beta chain and one at a non-exchangeable site on the alpha-chain
Domains: Tubulin (PF00091), Tubulin_C (PF03953)

Associated metabolites:
Calcium; Guanosine triphosphate

Gene Ontology:
Component: microtubule; macromolecular complex; protein complex
Function: guanyl nucleotide binding; gtpase activity; structural molecule activity; gtp binding; guanyl ribonucleotide binding; binding; nucleoside-triphosphatase activity; purine nucleotide binding; pyrophosphatase activity; hydrolase activity, acting on acid anhydrides, in phosphorus-containing anhydrides; hydrolase activity, acting on acid anhydrides; hydrolase activity; catalytic activity; nucleotide binding
Process: protein complex assembly; cellular process; cellular component organization or biogenesis; cellular component organization; cellular component assembly; macromolecular complex assembly; cellular protein complex assembly; microtubule-based process; microtubule-based movement; protein polymerization

References:
PMID 15489334, PMID 16303743, PMID 16565220, PMID 19524510, PMID 6462917, PMID 8619814